HYAL3 (Homo sapiens): relations recorded in HumanCyc
Pathway Commons derived these pairs by rule from the database's reactions. Any PMIDs belong to those reactions, and may not test the pair.

HYAL3 controls consumption of Hyaluronic acid [PMID 12084718]; hyaluronan [PMID 12084718].